Organism: Homo sapiens
Source: CORUM
Cell line: HeLa S3/Fl-hSWI–SNF cells
Purification: pull down
Reference: PMID 21447565

Subunits (7):
- BRD7 (bromodomain containing 7): Bromodomain-containing protein 7
- PAG1 (phosphoprotein membrane anchor with glycosphingolipid microdomains 1): Phosphoprotein associated with glycosphingolipid-enriched microdomains 1
- PHF10 (PHD finger protein 10): PHD finger protein 10
- PRMT5 (protein arginine methyltransferase 5): Protein arginine N-methyltransferase 5
- SMARCA2 (SWI/SNF related BAF chromatin remodeling complex subunit ATPase 2): Probable global transcription activator SNF2L2
- SMARCA4 (SWI/SNF related BAF chromatin remodeling complex subunit ATPase 4): Transcription activator BRG1
- SMARCE1 (SWI/SNF related BAF chromatin remodeling complex subunit E1): SWI/SNF-related matrix-associated actin-dependent regulator of chromatin subfamily E member 1

Complex: BRD7-CBP-SWI–SNF complex
